# GRB14
Type: protein
Organism: Homo sapiens
Identifier: Q14449
Protein name: Growth factor receptor-bound protein 14

Curated causal relations that act on it:
TEK (Angiopoietin-1 receptor) up-regulates the activity of GRB14 by phosphorylation.
  Evidence (PMID 20973951; Homo sapiens): Together these results suggest a role for the Grb14 SH2 domain in Tie2 mediated Grb14 signaling. Tyrosine phosphorylation of Grb14 by Tie2.

GSK3A (Glycogen synthase kinase-3 alpha) down-regulates the activity of GRB14 by phosphorylation at Ser362 (QGRSGCSsQSISPMR), Ser358 (MHPYQGRsGCSSQSI), Ser366 (GCSSQSIsPMRSISE).
  Evidence (PMID 28130417; in vitro): Phosphorylation of clustered serine residues in the N-terminus of BPS domain negatively regulates formation of the complex between human Grb14 and insulin receptor  In vitro kinase assay using the motif-derived peptides showed that the serine residues located in N-terminal (Ser358, Ser362 and Ser366) and C-terminal (Ser419 and Ser423) regions of the BPS domain were phosphorylated by GSK-3.

GSK3B (Glycogen synthase kinase-3 beta) down-regulates the activity of GRB14 by phosphorylation at Ser366 (GCSSQSIsPMRSISE), Ser358 (MHPYQGRsGCSSQSI), Ser362 (QGRSGCSsQSISPMR).
  Evidence (PMID 28130417; in vitro): Phosphorylation of clustered serine residues in the N-terminus of BPS domain negatively regulates formation of the complex between human Grb14 and insulin receptor  In vitro kinase assay using the motif-derived peptides showed that the serine residues located in N-terminal (Ser358, Ser362 and Ser366) and C-terminal (Ser419 and Ser423) regions of the BPS domain were phosphorylated by GSK-3.